Lipoteichoic acid biosynthesis in Lactococcus lactis subsp. cremoris (strain SK11)

Class: Cell wall biogenesis

Member: D-alanyl carrier protein, gene dltC (LACR_1372), UniProt Q02YS9
  Location: Cytoplasm
  Function: Carrier protein involved in the D-alanylation of lipoteichoic acid (LTA). The loading of thioester-linked D-alanine onto DltC is catalyzed by D-alanine--D-alanyl carrier protein ligase DltA. The DltC-carried D-alanyl group is further transferred to cell membrane phosphatidylglycerol (PG) by forming an ester bond, probably catalyzed by DltD. D-alanylation of LTA plays an important role in modulating the properties of the cell wall in Gram-positive bacteria, influencing the net charge of the cell wall.
  Evidence for the pathway: by sequence model
